Organism: Salmonella arizonae (strain ATCC BAA-731 / CDC346-86 / RSK2980)

Sub-pathway: glycine from L-serine
Step 1 of 1: Serine hydroxymethyltransferase, gene glyA (SARI_00322), UniProt A9MHI3, EC 2.1.2.1
  (6R)-5,10-methylene-5,6,7,8-tetrahydrofolate + glycine + H2O = (6S)-5,6,7,8-tetrahydrofolate + L-serine [RHEA:15481]
  Cofactors: pyridoxal 5'-phosphate
  Location: Cytoplasm
  Evidence for the pathway: by sequence model

Pathway: glycine biosynthesis (amino-acid biosynthesis) in Salmonella arizonae (strain ATCC BAA-731 / CDC346-86 / RSK2980).
